Organism: Pseudomonas paraeruginosa PA7
EC: 4.2.1.17; 5.1.2.3; 5.3.3.8; 1.1.1.35
Copies in the complex: 2

Function
Involved in the aerobic and anaerobic degradation of long-chain fatty acids via beta-oxidation cycle. Catalyzes the formation of 3-oxoacyl-CoA from enoyl-CoA via L-3-hydroxyacyl-CoA. It can also use D-3-hydroxyacyl-CoA and cis-3-enoyl-CoA as substrate.

Reactions catalysed
3-Hydroxybutyryl-CoA => Crotonoyl-CoA
(3S)-3-hydroxyacyl-CoA  => a trans-2-enoyl-CoA 
3-Hydroxydecanoyl-CoA => (2E)-Decenoyl-CoA
3-Hydroxyhexanoyl-CoA => (2E)-Hexenoyl-CoA
3-Hydroxydodecanoyl-CoA => (2E)-Dodecenoyl-CoA
3-Hydroxytetradecanoyl-CoA => (2E)-Tetradecenoyl-CoA
3-Hydroxyoctanoyl-CoA => (2E)-Octenoyl-CoA
3-Hydroxyhexadecanoyl-CoA => (2E)-Hexadecenoyl-CoA
3-hydroxyoctadecanoyl-CoA => (2E)-Octadecenoyl-CoA

Enzyme or complex: FadJ component of anaerobic fatty acid oxidation complex (Fatty acid oxidation complex subunit alpha, fadB, UniProt A6V382)